Mannans
Oreochromis niloticus, Comparative Toxicogenomics Database, MeSH D008351

Interactions in context:
- [Mannans co-treated with Chlorpyrifos] results in increased expression of CASP3A mRNA (PMID 32470510)
- Mannans inhibits the reaction [Chlorpyrifos results in increased expression of CASP3A mRNA] (PMID 32470510)
- [Mannans co-treated with Chlorpyrifos] results in increased expression of IFNE mRNA (PMID 32470510)
- Mannans promotes the reaction [Chlorpyrifos results in increased expression of IFNE mRNA] (PMID 32470510)
- [Mannans co-treated with Chlorpyrifos] results in increased expression of IL-8 mRNA (PMID 32470510)

Effects on cell and tissue processes:
- [Mannans co-treated with Chlorpyrifos] results in decreased erythrocyte homeostasis, in Blood (PMID 32470510)
- Mannans inhibits the reaction [Chlorpyrifos results in decreased erythrocyte homeostasis], in Blood (PMID 32470510)
- Mannans results in decreased erythrocyte homeostasis, in Blood (PMID 32470510)
- Chlorpyrifos inhibits the reaction [Mannans affects hemoglobin metabolic process], in Blood (PMID 32470510)
- Mannans affects hemoglobin metabolic process, in Blood (PMID 32470510)
- [Mannans affects hemoglobin metabolic process] which results in decreased abundance of Bilirubin, in Blood (PMID 32470510)
- [Mannans co-treated with Chlorpyrifos] affects hemoglobin metabolic process, in Blood (PMID 32470510)
- Mannans inhibits the reaction [Chlorpyrifos affects hemoglobin metabolic process], in Blood (PMID 32470510)
- Mannans results in increased positive regulation of lysozyme activity, in Serum (PMID 32470510)
- Mannans results in increased positive regulation of phagocytosis, in Leukocytes (PMID 32470510)
- Mannans results in increased positive regulation of protein secretion, in Blood (PMID 32470510)
